Kinetic measurements of one enzymatic reaction
Agrobacterium tumefaciens: pterin deaminase (EC 3.5.4.11).
  forward direction; recombinant; pH 7.7; Km(Pterin-6-carboxylate) 2.7e-05 ± 2e-06 M, kcat 110 ± 3 s^-1, kcat/Km(Pterin-6-carboxylate) 4e+06 M^-1 s^-1
unknown prokaryotic organism: pterin deaminase (EC 3.5.4.11).
  forward direction; rate law Michaelis-Menten; recombinant; pH 8.5, 30 °C; concentration(Pterin-6-carboxylate) 4e-06 to 0.000116 M, kcat/Km(Pterin-6-carboxylate) 7200 ± 200 M^-1 s^-1, kcat 1.01 ± 0.1 s^-1, Km(Pterin-6-carboxylate) 0.00014 ± 2e-05 M
  forward direction; rate law Michaelis-Menten; recombinant; pH 8.5, 30 °C; concentration(Pterin-6-carboxylate) 4e-06 to 0.000116 M, kcat/Km(Pterin-6-carboxylate) 3100 ± 400 M^-1 s^-1, Km(Pterin-6-carboxylate) 9e-05 ± 3e-05 M, kcat 0.28 ± 0.05 s^-1

Reaction: H2O + Pterin-6-carboxylate <-> NH3 + 2,4-Dihydroxy-6-carboxypteridine (SABIO-RK)
MetaNetX Reaction: MNXR172117